# DUSP26
Type: protein
Organism: Homo sapiens
Identifier: Q9BV47
Protein name: Dual specificity protein phosphatase 26

Curated causal relations that act on it:
1. 8-Hydroxy-7-(6-sulfo-naphthalen-2-ylazo)-quinoline-5-sulfonic acid (chemical) down-regulates the activity of DUSP26 by chemical inhibition.
  Evidence (PMID 19233143; in vitro): Phosphatase activity of dual-specificity protein phosphatase 26 (DUSP26) was decreased by the inhibitor in a dose-dependent manner. Kinetic studies with NSC-87877 and DUSP26 revealed a competitive inhibition.